# Loxapine Predicted Metabolism Pathway (SMP0174864, PW176547)

Organism: Homo sapiens
Category: Metabolic

## Summary
Metabolites of Loxapine are predicted with biotransformer.

## Proteins
Cytochrome P450 3A4 (CYP3A4, P08684)

## Compounds and other labels in the diagram
Liver; Loxapine

## References
PMID 35536252, PMID 11181494, PMID 3460094, PMID 3267210